Organism: Oceanospirillales/Alteromonadales
Source: RegPrecise 3
Regulator type: Transcription factor
Regulation mode: repressor
Genomes: Marinobacter aqueolei (10 genes); Saccharophagus degradans 2-40 (3 genes); Oceanobacter sp. RED65 (5 genes); Marinobacter sp. ELB17 (10 genes); Chromohalobacter salexigens DSM 3043 (13 genes); Reinekea sp. MED297 (10 genes); Hahella chejuensis KCTC 2396 (9 genes); Alcanivorax borkumensis SK2 (5 genes)
Most common sites: ATTCAAACGCCCGTATGAAG, AATCAAACAAACGTTTGTTT, AAACAAACGTTTGTTTGAAA, ATTCATACATTCGTTTGAAC, TTTCAAACGAGTGTTTAATT, ATTCAAACGACTGTATGAAT

Regulated gene orthologs, most conserved first:
- fadB (Enoyl-CoA hydratase (EC 4.2.1.17) / Delta(3)-cis-delta(2)-trans-enoyl-CoA isomerase (EC 5.3.3.8) / 3-hydroxyacyl-CoA dehydrogenase (EC 1.1.1.35) / 3-hydroxybutyryl-CoA epimerase (EC 5.1.2.3)): 7 of 8 genomes (Maqu_1144, Sde_1605, RED65_01305, MELB17_11445, Csal_2393, MED297_15730, HCH_04756)
- psrA (Predicted transcriptional regulator for fatty acid degradation PsrA, TetR family): 7 of 8 genomes (Maqu_1938, RED65_00695, MELB17_17849, Csal_2069, MED297_15989, HCH_02677, ABO_1016)
- etfD (Electron transfer flavoprotein-ubiquinone oxidoreductase (EC 1.5.5.1)): 7 of 8 genomes (Maqu_1472, RED65_07029, MELB17_13687, Csal_1612, MED297_16324, HCH_03954, ABO_1100)
- etfB (Electron transfer flavoprotein, beta subunit): 6 of 8 genomes (Maqu_1471, MELB17_13682, Csal_1613, MED297_16319, HCH_03950, ABO_1101)
- etfA (Electron transfer flavoprotein, alpha subunit): 6 of 8 genomes (Maqu_1470, MELB17_13677, Csal_1614, MED297_16314, HCH_03949, ABO_1102)
- fadA (3-ketoacyl-CoA thiolase (EC 2.3.1.16) @ Acetyl-CoA acetyltransferase (EC 2.3.1.9)): 6 of 8 genomes (Maqu_1145, Sde_1606, RED65_01310, MELB17_11450, Csal_2392, HCH_04754)
- acdH1 (Acyl-CoA dehydrogenase (EC 1.3.99.3)): 5 of 8 genomes (Maqu_2750, RED65_07784, MELB17_07014, MED297_12452, HCH_05361)
- scp (Sterol-binding domain protein): 5 of 8 genomes (Maqu_1531, MELB17_13866, Csal_1939, MED297_16784, HCH_02532)
- fadD (Long-chain-fatty-acid--CoA ligase (EC 6.2.1.3)): 2 of 8 genomes (Csal_1468, MED297_17502)
- acdH2 (Acyl-CoA dehydrogenase (EC 1.3.99.3)): 1 of 8 genomes (Sde_3132)
- fadL (Long-chain fatty acid transport protein): 1 of 8 genomes (Csal_3004)
- acdH3 (acyl-CoA dehydrogenase-like protein): 1 of 8 genomes (Csal_2431)
- fadH (2,4-dienoyl-CoA reductase [NADPH] (EC 1.3.1.34)): 1 of 8 genomes (Csal_0879)
- fadE (Acyl-CoA dehydrogenase, short-chain specific (EC 1.3.99.2)): 1 of 8 genomes (Csal_1510)
- acdH4 (Acyl-CoA dehydrogenase (EC 1.3.99.3)): 1 of 8 genomes (ABO_2102)

Regulog: PsrA - Oceanospirillales/Alteromonadales
Biological process: Fatty acid degradation
Effector: Oleate
Regulator family: TetR
